SynGO synapse annotation of Pcdh7
Organism: Rattus norvegicus
Type: Gene Ontology causal activity model
Rationale: Figure 3: Knockdown of PCDH7 changes dendritic spine morphology in dissociated neurons. "Dissociated neurons were transfected with either scrambled shRNA, or two distinct shRNAs targeting PCDH7 (together with GFP as a marker protein), and morphology and density of dendritic spines were analyzed. Neurons with reduced PCDH7 either by shRNA_A or shRNA_C showed similar phenotype with longer dendritic spines (Fig. 3B,C). We found that although the total dendritic spine density was not affected by PCDH7 knockdown, there was around 50% reduction in the density of typical spines (length < 2 μm), and about a threefold increase in the density of longer spines (length > 2 μm) (Fig. 3D)." Figure 4: Knocking down PCDH7 modestly increases dendritic spine length in hippocampal slices with no significant impact on NMDA current.. Experimental description: "Primary neuronal culture As described previously46, embryos from timed pregnant Sprague-Dawley rats were removed at E18 and decapitated into cold HBSS/HEPES buffer. The cortex including hippocampus was dissected and placed into 5 mL of HBSS/HEPES buffer." constructs "Human PCDH7 and PCDH7-GFP were in pRK5 vector; EGFP (GFP), DsRed and rat Pcdh7 were in pCAGGS vector; SHANK3-tdTomato was in pcDNA vector; PCDH7 rat shRNA constructs (both scrambled and targeted) were ordered from Origene." antibody: "PCDH7, Abcam ab139274 clone 2G6, mouse monoclonal mouse antibody used for immunoblot at 1:1,000"

Annotated activities:
1. activity of Pcdh7 [PMID 32616769]
   part of: regulation of postsynapse assembly (occurs in glutamatergic synapse (part of hippocampal formation)) [PMID 32616769]

Gene products: Pcdh7